MDM2 proto-oncogene
Class: enzyme
Family: E3 ubiquitin ligase components
Genes: human MDM2; mouse Mdm2; rat Mdm2

Ligands:
1. ASTX295 (antagonist, binding; pIC50 7.0; human)
2. JN122 (inhibitor, binding; pKi 9.1; human; PMID 38062557)
3. RG7112 (inhibitor, binding; human; PMID 24900694)
4. milademetan (inhibitor, binding; pIC50 8.2; human; PMID 35949428, 30253242)
5. navtemadlin (inhibitor, inhibition; pKd 10.4; human; PMID 24456472)